Pathway figure: Targeting Ferroptosis Pathway to Combat Therapy Resistance and Metastasis of Cancer
Paper: Targeting Ferroptosis Pathway to Combat Therapy Resistance and Metastasis of Cancer. Xuan Liu, et al. Front Pharmacol. 2022;13:909821. PMC9280276, F1
Candidate Homo sapiens genes, from OCR of the figure and alias matching: TFRC, STAT3, BECN1, SLC7A11, NFS1, SLC3A2, GPX4, GSR, ARF1, ACSL3, ACSL4, GCA

Caption: Mechanism underlying the occurrence and regulation of ferroptosis. (1) Ferroptosis is mainly caused by lipid peroxidation. ROS leading to ferroptosis are produced by the iron-dependent Fenton reaction, mitochondrial electron transport chain or NOX proteins. Ferroptosis can be triggered by enhancing the synthesis of lipid ROS. (2) Inhibition of SLC7A11 deprives cells of cysteine, resulting in the loss of GSH and inactivation of GPX4. The latter further leads to the accumulation of lipid ROS and ferroptosis. The tricarboxylic acid cycle (TCA cycle) and electron carriers (ETC) in mitochondria stimulate GSH deficiency, thus leading to ferroptosis. The release of Fe2+ in mitochondria increases the level of free Fe2+ in cells and eventually promotes the production of lipid ROS. Lysosomal ROS contribute to the production of lipid ROS. In lysosomes, STAT3-mediated expression of cathepsin B is essential for ferroptosis via the MEK-ERK signaling pathway. In the Golgi apparatus, the Golgi stress response can inhibit ARF1, which is an inhibitor of GSH and ACSL4 and an activator of SLC7A11. Silencing ARF1 promotes ferroptosis by increasing cellular ROS levels.
